EC 3.2.1.1: alpha-amylase (BRENDA) (part 31 of 48)

Molecular weight (continued):
- 51750 Da (x * 51750, calculated from sequence); Hyphopichia burtonii [Kato 2007]
- 51948 Da (x * 51948, calculated from sequence); Thermococcus onnurineus [Lim 2007]
- 52000 Da (SDS-PAGE); Geobacillus sp. [Mollania 2010]
- 52000 Da (enzyme form alpha-I, gel filtration); Dioscorea dumetorum [Emiola 1980]
- 52000 Da (gel filtration); Aspergillus oryzae [Chang 1995]
- 52000 Da (x * 52000, SDS-PAGE); Struthio camelus, Bacillus amyloliquefaciens, Alcaligenes faecalis, Euplotes focardii [Oosthuizen 1994, Demirkan 2005, Sen 2014, Yang 2013]
- 52000-53000 Da (gel filtration); Fusidium sp. [Ohno 1992]
- 52480 Da (x * 52480, SDS-PAGE); Vibrio sp. [Najafi 2005a]
- 52600 Da (equilibrium sedimentation); Aspergillus oryzae [Takagi 1971]
- 52700 Da (meniscus depletion method); Geobacillus stearothermophilus [Pfueller 1969]
- 52875 Da (x * 52875, extracellular enzyme, calculation from nucleotide sequence); Pyrococcus furiosus [Jorgensen 1997]
- 53000 about, native PAGE, recombinant enzyme SH3; Exiguobacterium sp. [Emampour 2015]
- 53000 Da (SDS-PAGE); Bacillus sp. (in: Bacteria) [Asoodeh 2010]
- 53000 Da (gel filtration, SDS-PAGE); Bacillus subtilis [Cho 2007]
- 53000 Da (x * 53000, SDS-PAGE); Bacillus subtilis, Moneuplotes crassus [Nagarajan 2006, Liu 2008a, Yang 2013]
- 53000 Da (x * 53000, SDS-PAGE, intestine alpha-amylase); Ascaris suum [Zoltowska 2001]
- 53000 Da (x * 53000, extracellular enzyme, SDS-PAGE); Bacillus sp. (in: Bacteria) [Igarashi 1998]
- 53000 Da (x * 53000, recombinant enzyme, SDS-PAGE); Bacillus sp. (in: Bacteria), Saccharomycopsis fibuligera [Ikawa 1998, Hostinova 2010]
- 53600 Da (x * 53600, SDS-PAGE); Thermococcus hydrothermalis [Leveque 2000]
- 53700 Da (SDS-PAGE); Sitophilus zeamais [Lopes 2010]
- 54000 Da (1 * 54000, SDS-PAGE); Aspergillus oryzae [Chang 1995]
- 54000 Da (SDS-PAGE, as fusion protein 965000 Da, combined with the maltose binding protein with 42500 Da); Haliotis discus discus [Nikapitiya 2009]
- 54000 Da (enzyme from normal pancreas and from transplantable pancreatic acinar carcinoma, gel filtration); Rattus norvegicus [Reddy 1987]
- 54000 Da (gel filtration); Bacillus sp. (in: Bacteria), Haloterrigena turkmenica [Liu 2007, Santorelli 2016]
- 54000 Da (x * 54000, SDS-PAGE); Aspergillus awamori, Bacillus sp. (in: Bacteria) [Bhella 1985, Kindle 1983, Uchino 1982]
- 54000 Da (x * 54000, SDS-PAGE, recombinant alpha-amylase); Bacillus sp. (in: Bacteria) [Chang 2003]
- 54000 Da (x * 54000, pancreatic enzyme, SDS-PAGE); Homo sapiens [Stiefel 1973]
- 54000 Da (x * 54000, recombinant wild-type enzyme, SDS-PAGE); Bacillus sp. (in: Bacteria) [Chi 2010]
- 54440 Da (isozyme Amy3, calculated from amino acid sequence); Ephestia kuehniella [Pytelkova 2009]
- 55000 Da (1 * 55000, SDS-PAGE); Bacillus subtilis [Detera 1979]
- 55000 Da (SDS-PAGE); Streptomyces gulbargensis, Schwanniomyces occidentalis [Syed 2009, Kim 2010]
- 55000 Da (recombinant His-tagged enzyme, gel filtration); Anoxybacillus sp. GXS-BL [Liao 2019]
- 55000 Da (recombinant enzyme, native PAGE); Bacillus licheniformis [Roy 2015]
- 55000 Da (x * 55000, SDS-PAGE); Bacillus sp. (in: Bacteria), Nocardiopsis sp. [Hagihara 2001, Zhang 2008]
- 55000 Da (x * 55000, non-glycosylated alpha-amylase); Homo sapiens [Ramasubbu 2004]
- 55000 x * 55000, SDS-PAGE; Bacillus licheniformis [Gashtasbi 2014]
- 55331 Da (x * 55331, deduced from nucleotide sequence, native ABA); Bacillus sp. (in: Bacteria) [Tull 2001]
- 55391 Da (x * 55391, extracellular enzyme, SDS-PAGE); Bacillus sp. (in: Bacteria) [Igarashi 1998]
- 55400 Da (SDS-PAGE); Sus scrofa [Narita 2009]
- 55900 Da (isoenzyme Amy II.55, non-denaturing PAGE); Gammarus palustris [Guarna 1995]
- 56000 Da (1 * 56000, SDS-PAGE); Bacillus sp. (in: Bacteria) [Liu 2007]
- 56000 Da (1 * 56000, parotid enzyme of enzyme family B, SDS-PAGE); Homo sapiens [Stiefel 1973]
- 56000 Da (SDS-PAGE); Anabaena sp. [Reyes-Sosa 2010]
- 56000 Da (enzyme from pancreas and parotid gland, high-speed equilibrium method); Rattus norvegicus [Sanders 1972]
- 56000 Da (gel filtration); Micrococcus luteus [Ilori 1997]
- 56000 Da (isozyme Amy3, SDS-PAGE); Ephestia kuehniella [Pytelkova 2009]
- 56000 Da (x * 62000, glycosylated HSA, SDS-PAGE, x * 56000, deglycosylated HSA, SDS-PAGE); Homo sapiens [Fisher 2006]
- 56091 Da (x * 56091, deduced from nucloeotide sequence); Homo sapiens [Rydberg 2002]
- 56095 Da (x * 56095, mass spectrometry); Homo sapiens [Rydberg 2002]
- 56133 Da (1 * 56133, isoenzymes of family B, SDS-PAGE); Homo sapiens [Keller 1971]
- 56269 Da (x * 56269, MARDI-TOF mass spectrometry, non-glycosylated alpha-amylase); Mus musculus [Kato 2001]
- 56286 Da (x * 56286, deduced from nucleotide sequence); Mus musculus [Kato 2001]
- 56700 Da (1 * 56700, MALDI-TOF mass spectrometry); Anabaena sp. [Reyes-Sosa 2010]
- 56700 Da (x * 49600, isozyme AI-1, SDS-PAGE, x * 56700, isozyme AI-2, SDS-PAGE, x * 100000, isozyme AII, SDS-PAGE); Meretrix lusoria [Tsao 2004]
- 57000 Da (gel filtration); Halorubrum xinjiangense [Moshfegh 2013]
- 57000 Da (predicted from amino acid sequence, SDS-PAGE); Priestia megaterium [Ghollasi 2010]
- 57000 Da (x * 57000, SDS-PAGE); Apis mellifera [Babacan 2005]
- 57000 Da (x * 57000, SDS-PAGE, native ABA); Bacillus sp. (in: Bacteria) [Tull 2001]
- 57100 Da (isoenzyme Amy II.52, non-denaturing PAGE); Gammarus palustris [Guarna 1995]
- 57900 Da (gel filtration); Streptomyces gulbargensis [Syed 2009]
- 58000 Da; Bacillus licheniformis [Prakash 2010]
- 58000 Da (1 * 58000, SDS-PAGE); Haloferax mediterranei [Perez-Pomares 2003]
- 58000 Da (SDS-PAGE); Bacillus amyloliquefaciens [Gangadharan 2009, Prakash 2010, Liu 2010b]
- 58000 Da (about, gel filtration); Bacillus licheniformis [Wu 2018]
- 58000 Da (acid-stable enzyme, equilibrium sedimentation); Aspergillus niger [Arai 1968]
- 58000 Da (gel filtration); Thermomyces lanuginosus, Bacillus mojavensis [Petrova 2000, Hmidet 2010]
- 58000 Da (x * 58000, SDS-PAGE); Geobacillus stearothermophilus, Geobacillus thermodenitrificans, Bacillus amyloliquefaciens [Brumm 1988, Ezeji 2006, Haghani 2012]
- 58403 Da (x * 58403); Bacillus amyloliquefaciens [Fitter 2001]
- 58550 Da (x * 58550); Bacillus licheniformis [Fitter 2001]
- 59000 Da (2 * 59000, SDS-PAGE); Lactobacillus amylovorus [Rodriguez Sanoja 2000]
- 59000 Da (about, gel filtration); Geobacillus sp. K1C [Sudan 2018]
- 59000 Da (enzyme form Amyl II, gel filtration); Aspergillus awamori [Anindyawati 1998]
- 59000 Da (x * 59000, SDS-PAGE); Streptomyces venezuelae [Virolle 1988b]
- 59200 Da (recombinant enzyme, gel filtration); Thermomyces dupontii [Wang 2019]
- 59946 Da (calculated from sequence); Corallococcus sp. EGB [Zhou 2018]
- 60000 Da (1 * 60000, SDS-PAGE); Halorubrum xinjiangense [Moshfegh 2013]
- 60000 Da (SDS-PAGE); Eisenia fetida, Corallococcus sp. EGB [Ueda 2008, Zhou 2018]
- 61000 Da (acid-stable and acid-unstable enzyme, equilibrium sedimentation); Aspergillus niger [Takagi 1971]
- 61000 Da (acid-unstable enzyme, equilibrium sedimentation); Aspergillus niger [Arai 1968]
- 61000 Da (x * 61000, SDS-PAGE); Alkalimonas amylolytica, Saccharolobus shibatae [Wang 2006, Liu 2000]
- 61160 Da (x * 61160, calculated from sequence); Alkalimonas amylolytica [Wang 2006]
- 61500 Da (the difference between the value determined by gel filtration and by nondenaturing gel electrophoresisis is due to hydrophobic interactions between the chromatography matrix and the enzyme molecule, nondenaturing gel electrophoresis); Geobacillus stearothermophilus [Brumm 1988]
- 61856 Da (1 * 61856, isoenzymes of family A, SDS-PAGE); Homo sapiens [Keller 1971]
- 62000 Da (1 * 62000, parotid enzyme of enzyme family A, SDS-PAGE); Homo sapiens [Stiefel 1973]
- 62000 Da (4 * 62859, AmyC, amino acid sequence calculation, 4 * 62000, recombinant AmyC, SDS-PAGE); Thermotoga maritima [Ballschmiter 2006]
- 62000 Da (recombinant enzyme AmyN26, SDS-PAGE); Thermotoga maritima [Santa-Maria 2009]
- 62000 Da (x * 62000, SDS-PAGE); Thermomonospora curvata [Glymph 1977]
- 62000 Da (x * 62000, glycosylated HSA, SDS-PAGE, x * 56000, deglycosylated HSA, SDS-PAGE); Homo sapiens [Fisher 2006]
- 62000 Da (x * 62000, glycosylated alpha-amylase); Homo sapiens [Ramasubbu 2004]
- 62060 Da (calculated from amino acid sequence); Thermotoga maritima [Santa-Maria 2009]
- 62650 Da (x * 62650, SDS-PAGE); Bacillus licheniformis [Morgan 1981]
- 62720 Da (electrospray ionisation); Thermotoga petrophila [Hameed 2017]
- 62859 Da (4 * 62859, AmyC, amino acid sequence calculation, 4 * 62000, recombinant AmyC, SDS-PAGE); Thermotoga maritima [Ballschmiter 2006]
- 63000 Da (x * 63000, SDS-PAGE); Sus scrofa [Furuichi 1989]
- 64000 Da (x * 64000, isozyme RBSA-1, SDS-PAGE, x * 47000, isozyme BSA-2, SDS-PAGE, x * 46000, isozyme RBLA, SDS-PAGE); Bacillus subtilis [Mitsuiki 2005]
- 64500 Da (deglycosylated enzyme, SDS-PAGE); Saitozyma flava [de Barros 2009]
- 65000 Da (x * 65000, recombinant enzyme, SDS-PAGE); Thermobifida fusca [Yang 2010a, Yang 2010b]
- 66000 Da (2 * 66000, SDS-PAGE); Pyrococcus furiosus [Dong 1997]
- 66000 Da (2 * 66000, intracellular enzyme, electrophoresis in presence of 8 M urea); Pyrococcus furiosus [Laderman 1993]
- 66000 Da (x * 66000, SDS-PAGE); Alicyclobacillus acidocaldarius, Cryptococcus sp. (in: Fungi), Aspergillus oryzae [Kanno 1986, Iefuji 1996, Patel 2005]
- 66000 Da (x * 66000, enzyme form II, SDS-PAGE); Mytilus galloprovincialis [Lombrana 2005]
- 67000 Da (extracellular enzyme, gel filtration); Bacillus subtilis [Maentsaelae 1979]
- 67000 Da (x * 67000, SDS-PAGE); Saitozyma flava [Galdino 2011]
- 67000 Da (x * 67000, recombinant enzyme, SDS-PAGE); Klebsiella pneumoniae [Momma 2004]
- 67500 Da (x * 67500, SDS-PAGE); Bacillus amyloliquefaciens [De 2005]
- 68000 Da (gel filtration); Tenebrio molitor, Haloarcula sp. [Buonocore 1976b, Fukushima 2005]
- 68000 Da (native enzyme, SDS-PAGE); Saitozyma flava [de Barros 2009]
- 68000 Da (x * 68000, SDS-PAGE); Bacillus subtilis, Alicyclobacillus acidocaldarius, Aspergillus oryzae [Hayashida 1988, Kindle 1983, Ramachandran 2004]
- 68709 Da (x * 68709, amino acid sequence calculation, x * 73000, recombinant His-tagged enzyme, SDS-PAGE); Lipomyces starkeyi [Kang 2004]
- 68900 Da (x * 68900, recombinant AMY1-SBD fusion enzyme, amino acid sequence calculation, x * 75000, recombinant glycosylated AMY1-SBD fusion enzyme, SDS-PAGE); Hordeum vulgare [Juge 2006]
- 69000 Da (gel filtration); Paecilomyces sp. (in: Eurotiomycetes) [Zenin 1983]
- 69200 Da (x * 69200, SDS-PAGE); Bacillus sp. (in: Bacteria) [Hamilton 1999]
- 69400 Da (isoenzyme Amy III, non-denaturing PAGE); Gammarus palustris [Guarna 1995]
- 70000 Da (1 * 70000, SDS-PAGE); Haloarcula sp. [Fukushima 2005]
- 71000 Da (excluding the lipoprotein signal peptide); Halothermothrix orenii [Tan 2008]
- 72000 Da (gel filtration); Thermomyces lanuginosus [Mishra 1996]
- 72026 Da (x * 72026, calculated from sequence); Haloarcula japonica [Onodera 2013]
- 73000 Da (x * 68709, amino acid sequence calculation, x * 73000, recombinant His-tagged enzyme, SDS-PAGE); Lipomyces starkeyi [Kang 2004]
- 74000 Da (x * 74000, SDS-PAGE, isoenzyme alpha-I1); Ascaris suum [Zoltowska 2001]
- 74000 Da (x * 74000, SDS-PAGE, recombinant ABA, due to glycosylation by Pichia pastoris); Bacillus sp. (in: Bacteria) [Tull 2001]
- 75000 Da (1 * 75000, SDS-PAGE); Saitozyma flava [Wanderley 2004]

References:
[Ohno 1992] Ohno, N.; Ijuin, T.; Song, S.; Uchiyama, S.; Shinoyama, H.; Ando, A.; Fujii, T. Purification and Properties of Amylases Extracellularly Produced by an Imperfect Fungus, Fusidium sp. BX-1 in a Glycerol Medium. (1992), Biosci. Biotechnol. Biochem., 56, 465-471.
[Takagi 1971] Takagi, T.; Toda, H.; Isemura, T. Bacterial and mold amylases (1971), The Enzymes, 3rd Ed. (Boyer, P. D. , ed. ), 5, 235-271.
[Virolle 1988b] Virolle, M.J.; Long, C.M.; Chang, S.; Bibb, M.J. Cloning, characterisation and regulation of an alpha-amylase gene from Streptomyces venezuelae (1988), Gene, 74, 321-334.
[Brumm 1988] Brumm, P.J.; Hebeda, R.E.; Teague, W.M. Purification and properties of a new, commercial, thermostable Bacillus stearothermophilus alpha-amylase (1988), Food Biotechnol., 2, 67-80.
[Furuichi 1989] Furuichi, Y.; Takahashi, T. Purification and characterization of porcine salivary amylase (1989), Agric. Biol. Chem., 53, 293-294.
[Hayashida 1988] Hayashida, S.; Teramoto, Y.; Inoue, T. Production and characterization of raw-potato-starch-digesting alpha-amylase from Bacillus subtilis 65 (1988), Appl. Environ. Microbiol., 54, 1516-1522.
[Reddy 1987] Reddy, M.K.; Heda, G.D.; Reddy, J.K. Purification and characterization of alpha-amylase from rat pancreatic acinar carcinoma. Comparison with pancreatic alpha-amylase (1987), Biochem. J., 242, 681-687.
[Kanno 1986] Kanno, M. A Bacillus acidocaldarius alpha-amylase that is highly stable to heat under acidic conditions (1986), Agric. Biol. Chem., 50, 23-31.
[Bhella 1985] Bhella, R.S.; Altosaar, I. Purification and some properties of the extracellular alpha-amylase from Aspergillus awamori (1985), Can. J. Microbiol., 31, 149-153.
[Kindle 1983] Kindle, K.L. Characterization and production of thermostable alpha-amylase (1983), Appl. Biochem. Biotechnol., 8, 153-170.
[Zenin 1983] Zenin, C.T.; Park, Y.K. Purification and characterization of acid alpha-amylase from Paecilomyces sp. (1983), J. Ferment. Technol., 61, 109-112.
[Uchino 1982] Uchino, F. A thermostable and unusually acidophilic amylase produced by a thermophilic acidophilic Bacillus sp. (1982), Agric. Biol. Chem., 46, 7-13.
[Morgan 1981] Morgan, F.J.; Priest, F.G. Characterization of a thermostable alpha-amylase from Bacillus licheniformis NCIB 6343 (1981), J. Appl. Bacteriol., 50, 107-114.
[Emiola 1980] Emiola, L.O. Multiple components of alpha-amylase in germinating tubers of a yam, Dioscorea dumetorum (1980), J. Biochem., 87, 289-295.
[Detera 1979] Detera, S.D.; Friedberg, F. Molecular weight of B. subtilis alpha-amylase derived from chemical studies (1979), Int. J. Pept. Protein Res., 14, 364-372.
[Maentsaelae 1979] Maentsaelae, P.; Zalkin, H. Membrane-bound and soluble extracellular alpha-amylase from Bacillus subtilis (1979), J. Biol. Chem., 254, 8540-8547.
[Glymph 1977] Glymph, J.L.; Stutzenberger, F.J. Production, purification, and characterization of alpha-amylase from Thermomonospora curvata (1977), Appl. Environ. Microbiol., 34, 391-397.
[Buonocore 1976b] Buonocore, V.; Poerio, E.; Silano, V.; Tomasi, M. Physical and catalytic properties of alpha-amylase from Tenebrio molitor L. larvae (1976), Biochem. J., 153, 621-625.
[Laderman 1993] Laderman, K.A.; Davis, B.R.; Krutzsch, H.C.; Lewis, M.S.; Griko, Y.V.; Privalov, P.L.; Anfinsen, C.B. The purification and characterization of an extremely thermostable alpha-amylase from the hyperthermophilic archaebacterium Pyrococcus furiosus (1993), J. Biol. Chem., 268, 24394-24401.
[Jorgensen 1997] Jorgensen, S.; Vorgias, C.E.; Antranikian G. Cloning, sequencing, characterization, and expression of an extracellular alpha-amylase from the hyperthermophilic archaeon Pyrococcus furiosus in Escherichia coli and Bacillus subtilis (1997), J. Biol. Chem., 272, 16335-16342.
[Igarashi 1998] Igarashi, K.; Hatada, Y.; Hagihara, H.; Saeki, K.; Takaiwa, M.; Uemura, T.; Ara, K.; Ozaki, K.; Kawai, S.; Kobayashi, T.; Ito, S. Enzymatic properties of a novel liquefying alpha-amylase from an alkaliphilic Bacillus isolate and entire nucleotide and amino acid sequences (1998), Appl. Environ. Microbiol., 64, 3282-3289.
[Stiefel 1973] Stiefel, D.J.; Keller, P.J. Preparation and some properties of human pancreatic amylase including a comparison with human parotid amylase (1973), Biochim. Biophys. Acta, 302, 345-361.
[Sanders 1972] Sanders, T.G.; Rutter, W.J. Molecular properties of rat pancreatic and parotid alpha-amylase (1972), Biochemistry, 11, 130-136.
[Keller 1971] Keller, P.J.; Kauffman, D.L.; Allan, B.A.; Williams, B.L. Further studies on the structural differences between the isoenzymes of human parotid alpha-amylase (1971), Biochemistry, 10, 4867-4874.
[Pfueller 1969] Pfueller, S.L.; Elliott, W.H. The extracellular alpha-amylase of Bacillus stearothermophilus (1969), J. Biol. Chem., 244, 48-54.
[Arai 1968] Arai, M.; Koyano, T.; Ozawa, H.; Minoda, Y.; Yamada, K. Acid-stable alpha-amylase of black aspergilli. Part IV. Some physicochemical properties (1968), Agric. Biol. Chem., 32, 507-513.
[Hamilton 1999] Hamilton, L.M.; Kelly, C.T.; Fogarty, W.M. Purification and properties of the raw strach-degrading alpha-amylase of Bacillus sp. IMD 434 (1999), Biotechnol. Lett., 21, 111-115.
[Guarna 1995] Guarna, M.M.; Borowsky, R.L. Biochemical properties of amylase isoenzymes from Gammarus palustris. A comparative study (1995), Comp. Biochem. Physiol. B, 112, 619-628.
[Anindyawati 1998] Anindyawati, T.; Melliawati, R.; Ito, K.; Iizuka, M.; Minamiura, N. Three Different Types of ?-Amylases from Aspergillus awamori KT-11: Their Purifications, Properties, and Specificities. (1998), Biosci. Biotechnol. Biochem., 62, 1351-1357.
[Ikawa 1998] Ikawa, K.; Araki, H.; Tsujino, Y.; Hayashi, Y.; Igarashi, K.; Hatada, Y.; Hagihara, H.; Ozawa, T.; Ozaki, K.; Kobayashi, T.; Ito, S. Hyperexpression of the gene for a Bacillus alpha-amylase in Bacillus subtilis cells: enzymatic properties and crystallization of the recombinant enzyme (1998), Biosci. Biotechnol. Biochem., 62, 1720-1725.
[Iefuji 1996] Iefuji, H.; Chino, M.; Kato, M.; Iimura, Y. Raw-starch-digesting and thermostable alpha-amylase from the yeast Cryptococcus sp. S-2: purification, characterization, cloning and sequencing (1996), Biochem. J., 318, 989-996.
[Chang 1995] Chang, C.T.; Tang, M.S.; Lin, C.F. Purification and properties of alpha-amylase from Aspergillus oryzae ATCC 76080 (1995), Biochem. Mol. Biol. Int., 36, 185-193.
[Oosthuizen 1994] Oosthuizen, V.; Naude, R.J.; Oelofsen, W.; Muramoto, K.; Kamiya, H. Ostrich, pancreatic alpha-amylase: kinetic properties, amino terminal sequence and subsite structure (1994), Int. J. Biochem., 26, 1313-1321.
[Ilori 1997] Ilori, M.O.; Amund, O.O.; Omidiji, O. Purification and properties of an alpha-amylase produced by a cassava-fermenting strain of Micrococcus luteus (1997), Folia Microbiol. (Praha), 42, 445-449.
[Mishra 1996] Mishra, R.S.; Maheshwari, R. Amylases of the thermophilic fungus Thermomyces lanuginosus: their purification, properties, action on starch and response to heat (1996), J. Biosci., 21, 653-672.
[Zoltowska 2001] Zoltowska, K. Purification and characterization of alpha-amylases from the intestine and muscle of Ascaris suum (Nematoda) (2001), Acta Biochim. Pol., 48, 763-774.
[Rodriguez Sanoja 2000] Rodriguez Sanoja, R.; Morlon-Guyot, J.; Jore, J.; Pintado, J.; Juge, N.; Guyot, J.P. Comparative characterization of complete and truncated forms of Lactobacillus amylovorus alpha-amylase and role of the C-terminal direct repeats in raw-starch binding (2000), Appl. Environ. Microbiol., 66, 3350-3356.
[Hagihara 2001] Hagihara, H.; Igarashi, K.; Hayashi, Y.; Endo, K.; Ikawa-Kitayama, K.; Ozaki, K.; Kawai, S.; Ito, S. Novel alpha-amylase that is highly resistant to chelating reagents and chemical oxidants from the alkaliphilic Bacillus isolate KSM-K38 (2001), Appl. Environ. Microbiol., 67, 1744-1750.
[Ramasubbu 2004] Ramasubbu, N.; Sundar, K.; Ragunath, C.; Rafi, M.M. Structural studies of a Phe256Trp mutant of human salivary alpha-amylase: implications for the role of a conserved water molecule in enzyme activity (2004), Arch. Biochem. Biophys., 421, 115-124.
[Fitter 2001] Fitter, J.; Herrmann, R.; Dencher, N.A.; Blume, A.; Hauss, T. Activity and stability of a thermostable alpha-amylase compared to its mesophilic homologue: mechanisms of thermal adaptation (2001), Biochemistry, 40, 10723-10731.
[Rydberg 2002] Rydberg, E.H.; Li, C.; Maurus, R.; Overall, C.M.; Brayer, G.D.; Withers, S.G. Mechanistic analyses of catalysis in human pancreatic alpha-amylase: detailed kinetic and structural studies of mutants of three conserved carboxylic acids (2002), Biochemistry, 41, 4492-4502.
[Petrova 2000] Petrova, S.D.; Ilieva, S.Z.; Bakalova, N.G.; Atev, A.P.; Bhat, M.K.; Kolev, D.N. Production and characterization of extracellular alpha-amylases from the thermophilic fungus Thermomyces lanuginosus (wild and mutant strains) (2000), Biotechnol. Lett., 22, 1619-1624.
[Chang 2003] Chang, C.T.; Lo, H.F.; Chi, M.C.; Yao, C.Y.; Hsu, W.H.; Lin, L.L. Identification of essential histidine residues in a recombinant alpha-amylase of thermophilic and alkalophilic Bacillus sp. strain TS-23 (2003), Extremophiles, 7, 505-509.
[Wanderley 2004] Wanderley, K.J.; Torres, F.A.; Moraes, L.M.; Ulhoa, C.J. Biochemical characterization of alpha-amylase from the yeast Cryptococcus flavus (2004), FEMS Microbiol. Lett., 231, 165-169.
[Tull 2001] Tull, D.; Gottschalk, T.E.; Svendsen, I.; Kramhoft, B.; Phillipson, B.A.; Bisgard-Frantzen, H.; Olsen, O.; Svensson, B. Extensive N-glycosylation reduces the thermal stability of a recombinant alkalophilic Bacillus alpha-amylase produced in Pichia pastoris (2001), Protein Expr. Purif., 21, 13-23.
[Kato 2001] Kato, S.; Ishibashi, M.; Tatsuda, D.; Tokunaga, H.; Tokunaga, M. Efficient expression, purification and characterization of mouse salivary alpha-amylase secreted from methylotrophic yeast, Pichia pastoris (2001), Yeast, 18, 643-655.
[Momma 2004] Momma, M.; Fujimoto, Z. Expression, crystallization and preliminary X-ray crystallographic studies of Klebsiella pneumoniae maltohexaose-producing alpha-amylase (2004), Acta Crystallogr. Sect. D, 60, 2352-2354.
[Fisher 2006] Fisher, S.Z.; Govindasamy, L.; Tu, C.; Agbandje-McKenna, M.; Silverman, D.N.; Rajaniemi, H.J.; McKenna, R. Structure of human salivary alpha-amylase crystallized in a C-centered monoclinic space group (2006), Acta Crystallogr. Sect. F, 62, 88-93.
[Ballschmiter 2006] Ballschmiter, M.; Fuetterer, O.; Liebl, W. Identification and characterization of a novel intracellular alkaline alpha-amylase from the hyperthermophilic bacterium Thermotoga maritima MSB8 (2006), Appl. Environ. Microbiol., 72, 2206-2211.
[Juge 2006] Juge, N.; Nohr, J.; Le Gal-Coeffet, M.F.; Kramhoft, B.; Furniss, C.S.; Planchot, V.; Archer, D.B.; Williamson, G.; Svensson, B. The activity of barley alpha-amylase on starch granules is enhanced by fusion of a starch binding domain from Aspergillus niger glucoamylase (2006), Biochim. Biophys. Acta, 1764, 275-284.
[Ramachandran 2004] Ramachandran, S.; Patel, A.K.; Nampoothiri, K.M.; Chandran, S.; Szakacs, G.; Soccol, C.R.; Pandey, A. Alpha amylase from a fungal culture grown on oil cakes and its properties (2004), Braz. Arch. Biol. Technol., 47, 309-317.
[Lombrana 2005] Lombrana, M.; Suarez, P.; San Juan, F. Two forms of alpha-amylase in mantle tissue of Mytilus galloprovincialis: purification and molecular properties of form II (2005), Comp. Biochem. Physiol. B, 142, 56-66.
[Najafi 2005a] Najafi, M.F.; Kembhavi, A. One step purification and characterization of an extracellular alpha-amylase from marine Vibrio sp. (2005), Enzyme Microb. Technol., 36, 535-539.
[Mitsuiki 2005] Mitsuiki, S.; Mukae, K.; Sakai, M.; Goto, M.; Hayashida, S.; Furukawa, K. Comparative characterization of raw starch hydrolyzing a-amylases from various Bacillus strains (2005), Enzyme Microb. Technol., 37, 410-416.
[Kang 2004] Kang, H.K.; Lee, J.H.; Kim, D.; Day, D.F.; Robyt, J.F.; Park, K.H.; Moon, T.W. Cloning and expression of Lipomyces starkeyi alpha-amylase in Escherichia coli and determination of some of its properties (2004), FEMS Microbiol. Lett., 233, 53-64.
[Tsao 2004] Tsao, C.; Hsu, Y.; Chao, L.; Jiang, S. Purification and characterization of three amylases from viscera of hard clam Meretrix lusoria (2004), Fish. Sci., 70, 174-182.
[De 2005] De, M.; Das, K.P.; Chakrabartty, P.K. Purification and characterization of alpha-amylase from Bacillus amyloliquefaciens NCIM 2829 (2005), Indian J. Biochem. Biophys., 42, 287-294.
[Patel 2005] Patel, A.K.; Nampoothiri, K.M.; Ramachandran, S.; Szakacs, G.; Pandey, A. Partial purification and characterization of alpha-amylase produced by Aspergillus oryzae using spent-brewing grains (2005), Indian J. Biotechnol., 4, 336-341.
[Ezeji 2006] Ezeji, T.C.; Bahl, H. Purification, characterization, and synergistic action of phytate-resistant alpha-amylase and alpha-glucosidase from Geobacillus thermodenitrificans HRO10 (2006), J. Biotechnol., 125, 27-38.
[Babacan 2005] Babacan, S.; Rand, A.G. Purification of amylase from honey (2005), J. Food Sci., 70, C413-C418.
[Demirkan 2005] Demirkan, E.S.; Mikami, B.; Adachi, M.; Higasa, T.; Utsumi, S. alpha-Amylase from B. amyloliquefaciens: purification, characterization, raw starch degradation and expression in E. coli (2005), Process Biochem., 40, 2629-2636.
[Nagarajan 2006] Nagarajan, D.R.; Rajagopalan, G.; Krishnan, C. Purification and characterization of a maltooligosaccharide-forming alpha-amylase from a new Bacillus subtilis KCC103 (2006), Appl. Microbiol. Biotechnol., 73, 591-597.
[Liu 2008a] Liu, Y.H.; Lu, F.P.; Li, Y.; Yin, X.B.; Wang, Y.; Gao, C. Characterisation of mutagenised acid-resistant alpha-amylase expressed in Bacillus subtilis WB600 (2008), Appl. Microbiol. Biotechnol., 78, 85-94.
[Liu 2007] Liu, X.D.; Xu, Y. A novel raw starch digesting alpha-amylase from a newly isolated Bacillus sp. YX-1: Purification and characterization (2007), Biores. Technol., 99, 4315-4320.
[Kato 2007] Kato, S.; Shimizu-Ibuka, A.; Mura, K.; Takeuchi, A.; Tokue, C.; Arai, S. Molecular cloning and characterization of an alpha-amylase from Pichia burtonii 15-1 (2007), Biosci. Biotechnol. Biochem., 71, 3007-3013.
[Wang 2006] Wang, N.; Zhang, Y.; Wang, Q.; Liu, J.; Wang, H.; Xue, Y.; Ma, Y. Gene cloning and characterization of a novel alpha-amylase from alkaliphilic Alkalimonas amylolytica (2006), Biotechnol. J., 1, 1258-1265.
[Cho 2007] Cho, M.H.; Park, S.E.; Lee, M.H.; Ha, S.J.; Kim, H.Y.; Kim, M.J.; Lee, S.J.; Madsen, S.M.; Park, C.S. Extracellular secretion of a maltogenic amylase from Lactobacillus gasseri ATCC33323 in Lactococcus lactis MG1363 and its application on the production of branched maltooligosaccharides (2007), J. Microbiol. Biotechnol., 17, 1521-1526.
[Zhang 2008] Zhang, J.W.; Zeng, R.Y. Purification and characterization of a cold-adapted alpha-amylase produced by Nocardiopsis sp. 7326 isolated from Prydz Bay, Antarctic (2008), Mar. Biotechnol., 10, 75-82.
[Gangadharan 2009] Gangadharan, D.; Nampoothiri, K.M.; Sivaramakrishnan, S.; Pandey, A. Biochemical characterization of raw-starch-digesting alpha amylase purified from Bacillus amyloliquefaciens (2009), Appl. Biochem. Biotechnol., 158, 653-662.
[Ueda 2008] Ueda, M.; Asano, T.; Nakazawa, M.; Miyatake, K.; Inouye, K. Purification and characterization of novel raw-starch-digesting and cold-adapted alpha-amylases from Eisenia foetida (2008), Comp. Biochem. Physiol. B, 150, 125-130.
[Nikapitiya 2009] Nikapitiya, C.; Oh, C.; Whang, I.; Kim, C.G.; Lee, Y.H.; Kim, S.J.; Lee, J. Molecular characterization, gene expression analysis and biochemical properties of alpha-amylase from the disk abalone, Haliotis discus discus (2009), Comp. Biochem. Physiol. B, 152, 271-281.
[Syed 2009] Syed, D.G.; Agasar, D.; Pandey, A. Production and partial purification of alpha-amylase from a novel isolate Streptomyces gulbargensis (2009), J. Ind. Microbiol. Biotechnol., 36, 189-194.
[Tan 2008] Tan, T.C.; Mijts, B.N.; Swaminathan, K.; Patel, B.K.; Divne, C. Crystal structure of the polyextremophilic alpha-amylase AmyB from Halothermothrix orenii: details of a productive enzyme-substrate complex and an N-domain with a role in binding raw starch (2008), J. Mol. Biol., 378, 852-870.
[Prakash 2010] Prakash, O.; Jaiswal, N. alpha-Amylase: an ideal representative of thermostable enzymes (2010), Appl. Biochem. Biotechnol., 160, 2401-2414.
[Hmidet 2010] Hmidet, N.; Maalej, H.; Haddar, A.; Nasri, M. A Novel alpha-amylase from Bacillus mojavensis A21: Purification and biochemical characterization (2010), Appl. Biochem. Biotechnol., 162, 1018-1030.
[Ghollasi 2010] Ghollasi, M.; Khajeh, K.; Naderi-Manesh, H.; Ghasemi, A. Engineering of a Bacillus alpha-amylase with improved thermostability and calcium independency (2010), Appl. Biochem. Biotechnol., 162, 444-459.
[Reyes-Sosa 2010] Reyes-Sosa, F.M.; Molina-Heredia, F.P.; De la Rosa, M.A. A novel alpha-amylase from the cyanobacterium Nostoc sp. PCC 7119 (2010), Appl. Microbiol. Biotechnol., 86, 131-141.
[Santa-Maria 2009] Santa-Maria, M.C.; Chou, C.J.; Yencho, G.C.; Haigler, C.H.; Thompson, W.F.; Kelly, R.M.; Sosinski, B. Plant cell calcium-rich environment enhances thermostability of recombinantly produced alpha-amylase from the hyperthermophilic bacterium Thermotoga maritima (2009), Biotechnol. Bioeng., 104, 947-956.
[de Barros 2009] de Barros, M.C.; do Nascimento Silva, R.; Ramada, M.H.; Galdino, A.S.; de Moraes, L.M.; Torres, F.A.; Ulhoa, C.J. The influence of N-glycosylation on biochemical properties of Amy1, an alpha-amylase from the yeast Cryptococcus flavus (2009), Carbohydr. Res., 344, 1682-1686.
[Liu 2010b] Liu, Y.; Shen, W.; Shi, G.Y.; Wang, Z.X. Role of the calcium-binding residues Asp231, Asp233, and Asp438 in alpha-amylase of Bacillus amyloliquefaciens as revealed by mutational analysis (2010), Curr. Microbiol., 60, 162-166.
[Pytelkova 2009] Pytelkova, J.; Hubert, J.; Lepsik, M.; Sobotnik, J.; Sindelka, R.; Krizkova, I.; Horn, M.; Mares, M. Digestive alpha-amylases of the flour moth Ephestia kuehniella--adaptation to alkaline environment and plant inhibitors (2009), FEBS J., 276, 3531-3546.
[Mollania 2010] Mollania, N.; Khajeh, K.; Hosseinkhani, S.; Dabirmanesh, B. Purification and characterization of a thermostable phytate resistant alpha-amylase from Geobacillus sp. LH8 (2010), Int. J. Biol. Macromol., 46, 27-36.
[Asoodeh 2010] Asoodeh, A.; Chamani, J.; Lagzian, M. A novel thermostable, acidophilic alpha-amylase from a new thermophilic Bacillus sp. Ferdowsicous isolated from Ferdows hot mineral spring in Iran: Purification and biochemical characterization (2010), Int. J. Biol. Macromol., 46, 289-297.
[Narita 2009] Narita, Y.; Inouye, K. Kinetic analysis and mechanism on the inhibition of chlorogenic acid and its components against porcine pancreas alpha-amylase isozymes I and II (2009), J. Agric. Food Chem., 57, 9218-9225.
[Lopes 2010] Lopes, K.V.; Silva, L.B.; Reis, A.P.; Oliveira, M.G.; Guedes, R.N. Modified alpha-amylase activity among insecticide-resistant and -susceptible strains of the maize weevil, Sitophilus zeamais (2010), J. Insect Physiol., 56, 1050-1057.
[Kim 2010] Kim, J.H.; Kim, H.R.; Lim, M.H.; Ko, H.M.; Chin, J.E.; Lee, H.B.; Kim, I.C.; Bai, S. Construction of a direct starch-fermenting industrial strain of Saccharomyces cerevisiae producing glucoamylase, alpha-amylase and debranching enzyme (2010), Biotechnol. Lett., 32, 713-719.
[Galdino 2011] Galdino, A.S.; Silva, R.N.; Lottermann, M.T.; Alvares, A.C.; de Moraes, L.M.; Torres, F.A.; de Freitas, S.M.; Ulhoa, C.J. Biochemical and structural characterization of Amy1: an alpha-amylase from Cryptococcus flavus expressed in Saccharomyces cerevisiae (2011), Enzyme Res., 2011, 157294.
[Chi 2010] Chi, M.C.; Chen, Y.H.; Wu, T.J.; Lo, H.F.; Lin, L.L. Engineering of a truncated alpha-amylase of Bacillus sp. strain TS-23 for the simultaneous improvement of thermal and oxidative stabilities (2010), J. Biosci. Bioeng., 109, 531-538.
[Yang 2010a] Yang, C.; Huang, Y.; Chen, C.; Wen, C. Expression of Thermobifida fusca thermostable raw starch digesting alpha-amylase in Pichia pastoris and its application in raw sago starch hydrolysis (2010), J. Ind. Microbiol. Biotechnol., 37, 401-406.
[Yang 2010b] Yang, C.H.; Huang, Y.C.; Chen, C.Y.; Wen, C.Y. Heterologous expression of Thermobifida fusca thermostable alpha-amylase in Yarrowia lipolytica and its application in boiling stable resistant sago starch preparation (2010), J. Ind. Microbiol. Biotechnol., 37, 953-960.
[Hostinova 2010] Hostinova, E.; Janecek, S.; Gasperik, J. Gene sequence, bioinformatics and enzymatic characterization of alpha-amylase from Saccharomycopsis fibuligera KZ (2010), Protein J., 29, 355-364.
[Liu 2000] Liu, L.; Chen, W.; Jin, C. Cloning and expression of the gene encoding novel alpha-amylase from Sulfolobus shibatae in E. coli (2000), Wei Sheng Wu Xue Bao, 40, 323-326.
[Dong 1997] Dong, G.; Vieille, C.; Savchenko, A.; Zeikus, J. Cloning, sequencing, and expression of the gene encoding extracellular alpha-amylase from Pyrococcus furiosus and biochemical characterization of the recombinant enzyme (1997), Appl. Environ. Microbiol., 63, 3569-3576.
[Leveque 2000] Leveque, E.; Haye, B.; Belarbi, A. Cloning and expression of an alpha-amylase encoding gene from the hyperthermophilic archaebacterium Thermococcus hydrothermalis and biochemical characterisation of the recombinant enzyme (2000), FEMS Microbiol. Lett., 186, 67-71.
[Lim 2007] Lim, J.K.; Lee, H.S.; Kim, Y.J.; Bae, S.S.; Jeon, J.H.; Kang, S.G.; Lee, J.H. Critical factors to high thermostability of an alpha-amylase from hyperthermophilic archaeon Thermococcus onnurineus NA1 (2007), J. Microbiol. Biotechnol., 17, 1242-1248.
[Onodera 2013] Onodera, M.; Yatsunami, R.; Tsukimura, W.; Fukui, T.; Nakasone, K.; Takashina, T.; Nakamura, S. Gene analysis, expression, and characterization of an intracellular alpha-amylase from the extremely halophilic archaeon Haloarcula japonica (2013), Biosci. Biotechnol. Biochem., 77, 281-288.
[Moshfegh 2013] Moshfegh, M.; Shahverdi, A.R.; Zarrini, G.; Faramarzi, M.A. Biochemical characterization of an extracellular polyextremophilic alpha-amylase from the halophilic archaeon Halorubrum xinjiangense (2013), Extremophiles, 17, 677-687.
[Perez-Pomares 2003] Perez-Pomares, F.; Bautista, V.; Ferrer, J.; Pire, C.; Marhuenda-Egea, F.C.; Bonete, M.J. alpha-Amylase activity from the halophilic archaeon Haloferax mediterranei (2003), Extremophiles, 7, 299-306.
[Fukushima 2005] Fukushima, T.; Mizuki, T.; Echigo, A.; Inoue, A.; Usami, R. Organic solvent tolerance of halophilic alpha-amylase from a Haloarchaeon, Haloarcula sp. strain S-1 (2005), Extremophiles, 9, 85-89.
[Sen 2014] Sen, S.; Dora, T.; Das, P.; Raut, S. Thermostable alpha-amylase enzyme production from hot spring isolates Alcaligenes faecalis SSB17 - statistical optimization (2014), Biocatal. Agricult. Biotechnol., 3, 218-226.
[Yang 2013] Yang, G.; Yang, G.; Aprile, L.; Turturo, V.; Pucciarelli, S.; Pucciarelli, S.; Miceli, C. Characterization and comparative analysis of psychrophilic and mesophilic alpha-amylases from Euplotes species: a contribution to the understanding of enzyme thermal adaptation (2013), Biochem. Biophys. Res. Commun., 438, 715-720.
[Gashtasbi 2014] Gashtasbi, F.; Ahmadian, G.; Noghabi, K.A. New insights into the effectiveness of alpha-amylase enzyme presentation on the Bacillus subtilis spore surface by adsorption and covalent immobilization (2014), Enzyme Microb. Technol., 64-65, 17-23.
[Haghani 2012] Haghani, K.; Khajeh, K.; Naderi-Manesh, H.; Ranjbar, B. Investigation on the effects of three X->histidine replacements on thermostability of alpha-amylase from Bacillus amyloliquefaciens (2012), J. Microbiol. Biotechnol., 22, 592-599.
[Hameed 2017] Hameed, U.; Price, I.; Ikram-Ul-Ha, I.; Ke, A.; Wilson, D.; Mirza, O. Functional characterization and crystal structure of thermostable amylase from Thermotoga petrophila, reveals high thermostability and an unusual form of dimerization (2017), Biochim. Biophys. Acta, 1865, 1237-1245 .
[Zhou 2018] Zhou, J.; Li, Z.; Zhang, H.; Wu, J.; Ye, X.; Dong, W.; Jiang, M.; Huang, Y.; Cui, Z. Novel maltogenic amylase CoMA from Corallococcus sp. strain EGB catalyzes the conversion of maltooligosaccharides and soluble starch to maltose (2018), Appl. Environ. Microbiol., 84, e00152-18 .
[Wu 2018] Wu, X.; Wang, Y.; Tong, B.; Chen, X.; Chen, J. Purification and biochemical characterization of a thermostable and acid-stable alpha-amylase from Bacillus licheniformis B4-423 (2018), Int. J. Biol. Macromol., 109, 329-337 .
[Sudan 2018] Sudan, S.K.; Kumar, N.; Kaur, I.; Sahni, G. Production, purification and characterization of raw starch hydrolyzing thermostable acidic alpha-amylase from hot springs, India (2018), Int. J. Biol. Macromol., 117, 831-839 .
[Wang 2019] Wang, Y.C.; Zhao, N.; Ma, J.W.; Liu, J.; Yan, Q.J.; Jiang, Z.Q. High-level expression of a novel alpha-amylase from Thermomyces dupontii in Pichia pastoris and its application in maltose syrup production (2019), Int. J. Biol. Macromol., 127, 683-692 .
[Santorelli 2016] Santorelli, M.; Maurelli, L.; Pocsfalvi, G.; Fiume, I.; Squillaci, G.; La Cara, F.; Del Monaco, G.; Morana, A. Isolation and characterisation of a novel alpha-amylase from the extreme haloarchaeon Haloterrigena turkmenica (2016), Int. J. Biol. Macromol., 92, 174-184 .
[Roy 2015] Roy, J.K.; Manhar, A.K.; Nath, D.; Mandal, M.; Mukherjee, A.K. Cloning and extracellular expression of a raw starch digesting alpha-amylase (Blamy-I) and its application in bioethanol production from a non-conventional source of starch (2015), J. Basic Microbiol., 55, 1287-1298 .
[Emampour 2015] Emampour, M.; Noghabi, K.; Zahiri, H. Molecular cloning and biochemical characterization of a novel cold-adapted alpha-amylase with multiple extremozyme characteristics (2015), J. Mol. Catal. B, 111, 79-86 .
[Liao 2019] Liao, S.M.; Liang, G.; Zhu, J.; Lu, B.; Peng, L.X.; Wang, Q.Y.; Wei, Y.T.; Zhou, G.P.; Huang, R.B. Influence of calcium ions on the thermal characteristics of alpha-amylase from thermophilic Anoxybacillus sp. GXS-BL (2019), Protein Pept. Lett., 26, 148-157 .